myricetin
Danio rerio, Comparative Toxicogenomics Database, MeSH C040015

Effects on cell and tissue processes:
- myricetin results in increased chemosensory behavior (PMID 29499247)
- myricetin results in increased positive regulation of locomotion involved in locomotory behavior (PMID 29499247)
